Odorant family 56
Organism: Homo sapiens
Source: GPCRdb, subfamily

Members (6):
1. OR56A1, OR56A3, OR56A4, OR56A5, OR56B1, OR56B4